Lysine degradation in Acinetobacter baumannii ATCC 17978
Subsystem of iACB23LX: Novel high-quality model of A. baumannii ATCC 17978 (BioModels MODEL2309120001), a genome-scale metabolic model of Acinetobacter baumannii ATCC 17978. It holds 7 reactions and 10 genes.

1. L-aminoadipate-semialdehyde dehydrogenase (NADH) (AASAD3), EC 1.2.1.31
   L 2 Aminoadipate 6 semialdehyde + H2O + NAD+ -> L 2 Aminoadipate + 2 H+ + NADH  (cytosol)

2. 2 aminoadipate transaminase (AATA), EC 2.6.1.39
   2 Oxoadipate + L-Glutamate <-> L 2 Aminoadipate + 2-Oxoglutarate  (cytosol)
   Genes: YP_001086428.1

3. Acetyl-CoA C-acetyltransferase (ACACT1r), EC 2.3.1.9
   2 Acetyl-CoA <-> Acetoacetyl-CoA + CoA  (cytosol)
   Genes: YP_001084758.1 or YP_001085850.1 or YP_001085860.1

4. 3-hydroxyacyl-CoA dehydrogenase (acetoacetyl-CoA) (HACD1), EC 1.1.1.35
   Acetoacetyl-CoA + H+ + NADH <-> (S)-3-Hydroxybutanoyl-CoA + NAD+  (cytosol)
   Genes: YP_001084291.1 or YP_001085179.1

5. Acyl-CoA dehydrogenase (butanoyl-CoA) (ACOAD1), EC 1.3.1.44, 1.3.1.9, 1.3.99.2
   Crotonoyl-CoA + H+ + NADH -> Butanoyl-CoA + NAD+  (cytosol)
   Genes: YP_001083454.1 or YP_001086010.1

6. Lysine decarboxylase (LYSDC), EC 4.1.1.18
   H+ + L-Lysine -> 1,5-Diaminopentane + CO2  (cytosol)
   Genes: YP_001083272.1

7. Lysine racemase (LYSRC), EC 5.1.1.5, 5.1.1.9
   L-Lysine <-> D-Lysine  (cytosol)
   Genes: YP_001084387.1

Genes: YP_001086428.1, YP_001084758.1, YP_001085850.1, YP_001085860.1, YP_001083454.1, YP_001086010.1, YP_001084291.1, YP_001085179.1, YP_001083272.1, YP_001084387.1